Organism: Homo sapiens

Regulation collected from pathway and interaction resources:
- SRPK1 (SRSF protein kinase 1) acts on [this gene product] [HINT, HPRD, IntAct, Lit-BM-17, PhosphoPoint; PMID 33961781, 9472028, 22365833, 23602568]
- ATM (Serine-protein kinase ATM) acts on [this gene product] [SPIKE; PMID 17525332]
- MYC (Myc proto-oncogene protein) activates [this gene product] [SPIKE; PMID 17093053]
- Signalling regulators without a cited paper, each activates [this gene product]: CLK2 [PhosphoNetworks, Wang]
- ESR1 (Estrogen receptor) induces transcription of [this gene product] [ExTRI, HTRIdb; PMID 12136111, 18414489]
- YY1 (Transcriptional repressor protein YY1) induces transcription of [this gene product] [ORegAnno, DoRothEA confidence D; PMID 22951020]
- Binding partners, no direction known: AP2B1 [HuRI, InnateDB; PMID 25416956]; CARNMT1 [HINT, HuRI, IntAct; PMID 33961781, 32296183]; CIR1 [Lit-BM-17, SPIKE; PMID 15652350]; EPB41 [HPRD, SPIKE; PMID 9645944, 16189514]; JMJD6 [HINT, IntAct, Lit-BM-17; PMID 33961781, 23455924]; NXF1 [HPRD, Lit-BM-17, SPIKE; PMID 11724776, 16713569]; RNPS1 [HINT, Lit-BM-17, SPIKE; PMID 17353931, 22365833, 17145710]; RP9 [HPRD, Lit-BM-17; PMID 15474994]; SRPK2 [HINT, IntAct, Lit-BM-17; PMID 23602568, 33961781, 34133714, 22365833, 25416956]; SRSF1 [HINT, HPRD, IntAct, Lit-BM-17, SPIKE; PMID 18559666, 8816452, 9799243, 8261509, 21988832, 16189514]; SRSF2 [HINT, HPRD, Lit-BM-17, SPIKE; PMID 18559666, 8816452, 8261509, 22365833, 16713569]; SRSF3 [HINT, HuRI, IntAct; PMID 18559666, 32296183]; U2AF2 [BioGRID, HINT, HPRD, HuRI, IntAct, Lit-BM-17, SPIKE; PMID 1388271, 11551507, 21460037, 33961781, 35271311, 16189514, 21516116, 21988832, 22365833, 25416956, 32296183, 26641092, 16713569]; ZRANB2 [HPRD, Lit-BM-17; PMID 11448987]

Intercellular roles and location: intracellular

Target: U2AF1
Identifier: Q01081
Protein name: Splicing factor U2AF 35 kDa subunit